Caption: Model for cellular regulation upon CaCl2 stress. High concentration of CaCl2 activates Puf1p and Puf2p proteins. These maintain low levels of Zeo1 mRNA, most likely by inducing its degradation. Thus, Zeo1 protein levels are low and its known repressive effect on the Cell Wall Integrity (CWI) pathway is excluded. This permits proper transcriptional response to the stress. In strains deleted of Puf1p and Puf2p (right panel), Zeo1 mRNA levels are high, hence an increase in Zeo1 protein levels and inhibition of the CWI pathway. This leads to improper transcriptional response and the observed growth defect.
Paper: Identification and characterization of roles for Puf1 and Puf2 proteins in the yeast response to high calcium. Ofir Haramati, et al. Sci Rep. 2017;7:3037. PMC5465220, F9
Pathway figure: Model for cellular regulation upon CaCl2 stress
